Ferroptosis: A Critical Moderator in the Life Cycle of Immune Cells
Ferroptosis: A Critical Moderator in the Life Cycle of Immune Cells. Ping Wang, et al. Front Immunol. 2022;13:877634. PMC9127082, F1

Iron metabolism and the pathway of ferroptosis. Ferrireductase (DMT1) converts Fe (III) to Fe (II). Some of Fe (II) is bound to ferritin and forms cytosolic labile iron pool (cLIP), and some crosses the basolateral membrane through ferroportin (FPN) into the plasma to combine with transferrin (TF). Fe (II) can initiate liposome peroxidation through the Fenton reaction. The system is a counter-transport that can ingest cystine and excrete glutamic acid to synthesize glutathione (GSH). Glutathione peroxidase 4 (GPX4) is a selenium enzyme that catalyzes GSH into oxidized glutathione (GSSG) and reduces toxic peroxides to non-toxic hydroxyl compounds. And the FSP1-CoQ-NADPH pathway and DHODH can inhibit lipid peroxidation and protect cells from ferroptosis by generating ubiquinol. In the GCH-BH4 pathway, GCH1 resists ferroptosis through its metabolite BH4. BH4 acts as a free-radical-trapping antioxidant or participates in ubiquinone synthesis to inhibit lipid peroxidation.

Candidate Homo sapiens genes, from OCR of the figure and alias matching: NCOA4, ALOX15, GPX4, SLC7A11, DHODH
Candidate Mus musculus genes, from OCR of the figure and alias matching: pr, Ncoa4, Alox15, Gpx4, Slc7a11, Dhodh
